Intestinal Microbiota and Liver Diseases: Insights into Therapeutic Use of Traditional Chinese Medicine
Intestinal Microbiota and Liver Diseases: Insights into Therapeutic Use of Traditional Chinese Medicine. Tingshuai Wang, et al. Evid Based Complement Alternat Med. 2021;2021:6682581. PMC8087485, F1

The link between gut microbiota and liver disease risk factors.Inflammation, EnEth, lipid metabolism, bile acid metabolism, and endotoxin levels are the common risk factors for liver diseases induced by intestinal microbiotas and their metabolites. (a) Inflammation: it is one of the most typical features of liver disease and occurs at all stages of disease development. (b) Bile acid metabolism: bile acid is an important part of bile, and intestinal floras regulate its metabolism through the FXR/TGR5 pathway. (c) Ethanol: in addition to exogenous alcohol intake, intestinal flora also can produce a large amount of ethanol (EnEth), affecting intestinal barrier and BT. (d) Lipid metabolism: gut microbiota influence on lipid metabolism may be mediated through metabolites and LPS. NAFLD, nonalcoholic fatty liver disease; HCC, hepatocellular carcinoma; LPS, lipopolysaccharides; PAMPs, pathogen-associated molecular patterns; BT, bacteria translocation; FXR, farnesoid X receptor; EnEth, endogenous ethanol; ROS, oxidative stress, and reactive oxygen species; SCFAs, short-chain fatty acids; TG, triglycerides; FFA, free fatty acids.

Automatic matches of the figure's words to Homo sapiens gene names (unchecked): AN, CYP2E1, NDUFA13, BAS
